MNXR96250: Betaine-homocysteine S-methyltransferase

Reaction: L-homocysteine (MNXM123) + glycine betaine (MNXM289) = N,N-dimethylglycine (MNXM464) + L-methionine (MNXM738804)
Mass and charge balanced.
Compounds:
- L-homocysteine (MNXM123; chebi:58199), C4H9NO2S, charge 0, SMILES [NH3+][C@@H](CCS)C(=O)[O-]
- glycine betaine (MNXM289; chebi:17750), C5H11NO2, charge 0, SMILES C[N+](C)(C)CC(=O)[O-]
- N,N-dimethylglycine (MNXM464; chebi:58251), C4H9NO2, charge 0, SMILES C[NH+](C)CC(=O)[O-]
- L-methionine (MNXM738804; chebi:57844), C5H11NO2S, charge 0, SMILES CSCC[C@H]([NH3+])C(=O)[O-]
EC numbers: 2.1.1.5 (betaine--homocysteine S-methyltransferase)

The same reaction in each source database:
- BiGG BHMT (Betaine-homocysteine S-methyltransferase): L-Methionine + N,N-Dimethylglycine = Glycine betaine + L-Homocysteine
- KEGG R02821 (trimethylaminoacetate:L-homosysteine S-methyltransferase): Betaine + L-Homocysteine <=> N,N-Dimethylglycine + L-Methionine
- MetaCyc 2.1.1.5-RXN: L-homocysteine + glycine betaine => L-methionine + N,N-dimethylglycine
- Rhea 22336: L-homocysteine + glycine betaine = N,N-dimethylglycine + L-methionine
- SABIO-RK 2687: L-Homocysteine + Betaine = L-Methionine + N,N-Dimethylglycine
- ModelSEED rxn02028 (Trimethylaminoacetate:L-homosysteine S-methyltransferase; R02821; betaine-homocysteine S-methyltransferase; betaine-homocysteine methyltransferase; betaine-homocysteine transmethylase; trimethylammonioacetate:L-homocysteine S-methyltransferase): Homocysteine + BET = L-Methionine + Dimethylglycine
- VMH BHMT: L-homocysteine + glycine betaine => N,N-dimethylglycine + L-methionine
